Leucine, Isoleucine and Valine metabolism

Organism: Plasmodium falciparum 3D7
Source: Malaria Parasite Metabolic Pathways (MPMP)

Roles in the map and the genes that fill them:
- 3-hydroxyisobutyryl-CoA hydrolase (EC 3.1.2.4): PF3D7_1240000 (3-hydroxyisobutyryl-CoA hydrolase, putative)
- 3-methyl-2-oxobutanoate dehydrogenase (EC 1.2.4.4): PF3D7_0504600 (2-oxoisovalerate dehydrogenase subunit beta, mitochondrial, putative)
- Branched-chain-amino-acid transaminase (EC 1.2.4.4): PF3D7_1312600 (2-oxoisovalerate dehydrogenase subunit alpha, mitochondrial, putative)
- Dihydrolipoyl dehydrogenase (EC 1.8.1.4): PF3D7_1232200 (dihydrolipoyl dehydrogenase, mitochondrial)
- Dihydrolipoyl transacylase (EC 2.3.1.168): PF3D7_0303700 (lipoamide acyltransferase component of branched-chain alpha-keto acid dehydrogenase complex)
- Enoyl-CoA hydratase (EC 4.2.1.17): PF3D7_1017200 (enoyl-CoA hydratase-related protein, putative); PF3D7_1425200 (enoyl-CoA hydratase, putative)
- Isoleucine-tRNA ligase (EC 6.1.1.5): PF3D7_1332900 (isoleucine--tRNA ligase, putative)
- Leucine-tRNA ligase (EC 6.1.1.4): PF3D7_0622800 (leucine--tRNA ligase, putative); PF3D7_0828200 (leucine--tRNA ligase, putative)
- leucine-tRNA ligase, putative (EC 6.1.1.4): PF3D7_0622800 (leucine--tRNA ligase, putative)
- Lysine/arginine leucyltransferase: PF3D7_0212900 (arginyl-trna--protein transferase)
- Valine-tRNA ligase (EC 6.1.1.9): PF3D7_0311200 (valine--tRNA ligase, putative)
- valine-tRNA ligase, putative (EC 6.1.1.9): PF3D7_1461900 (valine--tRNA ligase, putative)
- valine--tRNA ligase, putative (EC 6.1.1.9): PF3D7_0311200

Category: Biochemistry > Amino acid metabolism
